Organism: Oryctolagus cuniculus
Source: PhosphoSitePlus kinase-substrate dataset
Notation: residue and position, then seven residues on each side, with modifiable residues in lower case

Substrates (1):
- MAP2K1 (mitogen-activated protein kinase kinase 1): T292 ETPPRPRtPGRPLsS in Pkinase (in vitro, mouse kinase)

Kinase: Mapk3 (mitogen-activated protein kinase 3)
